Pathway figure: Biosynthetic pathway for d-CS
Paper: High-Level Heterologous Production of d-Cycloserine by Escherichia coli. Takanori Kumagai, et al. Appl Environ Microbiol. 2015 Nov;81(22):7881-7887. PMC4616934, FIG 1
